DCAF11: innate immunity interactions
Curated in InnateDB. Organism: Homo sapiens.

CUL4A physically associates with DCAF11 (WDR23) (physical association). anti tag coimmunoprecipitation, epithelial cell, embryonic kidney cell line, PMID 21145461
NEDD8 physically associates with DCAF11 (WDR23) (physical association). anti tag coimmunoprecipitation, epithelial cell, embryonic kidney cell line, PMID 21145461